Reaction: beta-nicotinamide D-riboside (MNXM1101283) + hydroquinone (MNXM376) = H(+) (MNXM1) + 1-(beta-D-ribofuranosyl)-1,4-dihydronicotinamide (MNXM6592) + 1,4-benzoquinone (MNXM740100)
Mass and charge balanced.
Compounds:
- beta-nicotinamide D-riboside (MNXM1101283; chebi:15927), C11H15N2O5, charge 1, SMILES NC(=O)C1=C[N+]([C@@H]2O[C@H](CO)[C@@H](O)[C@H]2O)=CC=C1
- hydroquinone (MNXM376; chebi:17594), C6H6O2, charge 0, SMILES OC1=CC=C(O)C=C1
- H(+) (MNXM1; mnx:PROTON), H, charge 1, SMILES [H+]
- 1-(beta-D-ribofuranosyl)-1,4-dihydronicotinamide (MNXM6592; chebi:55458), C11H16N2O5, charge 0, SMILES NC(=O)C1=CN([C@@H]2O[C@H](CO)[C@@H](O)[C@H]2O)C=CC1
- 1,4-benzoquinone (MNXM740100; chebi:16509), C6H4O2, charge 0, SMILES O=C1C=CC(=O)C=C1

The same reaction in each source database:
- ModelSEED: H+ + Chinone + Reduced nicotinamide riboside = Quinol + N-Ribosylnicotinamide

Names: 1-(beta-D-ribofuranosyl)-1,4-dihydronicotinamide:quinone oxidoreductase; 1-(beta-D-ribofuranosyl)-1,4-dihydronicotinamide:quinone; R07361
EC numbers: 1.10.99.2 (Transferred entry: 1.10.5.1)
Source identifiers: ModelSEED rxn07252
MetaNetX MNXR135549
